MNXR171826: reaction in the MetaNetX namespace

Reaction: 2 Fe(II)-[cytochrome c] (MNXM1090057) + digoxigenin (MNXM1105850) = 2 Fe(III)-[cytochrome c] (MNXM1090881) + dihydrodigoxigenin (MNXM726029)
Not balanced or not checked.

The same reaction in each source database:
- Rhea 62536: digoxigenin + 2 Fe(II)-[cytochrome c] + 3 H(+) = dihydrodigoxigenin + 2 Fe(III)-[cytochrome c]
